peptidoglycan biosynthesis V (beta-lactam resistance) (MetaCyc pathway; reactions matched in BKMS-react)

- Zinc D-Ala-D-Ala carboxypeptidase (EC 3.4.17.14); muramoylpentapeptide carboxypeptidase (EC 3.4.17.8): UDP-MurNAc-pentapeptide + H2O = UDP-MurNAc-tetrapeptide + D-Ala
   note: natural substrates
   ids: KEGG R04611; MetaCyc 3.4.17.14-RXN; BRENDA BS394075
- no enzyme assigned: Und-PP-[beta-D-GlcNAc-(1rarr4)]-MurNAc-L-Ala-gamma-D-iGln-(6-N-beta-D-Asp)-L-Lys-D-Ala + ammonium = Und-PP-[beta-D-GlcNAc-(1rarr4)]-MurNAc-L-Ala-gamma-D-iGln-(6-N-beta-D-Asn)-L-Lys-D-Ala + H2O
   note: natural substrates
   ids: MetaCyc RXN-11343
- no enzyme assigned: Und-PP-beta-D-GlcNAc-(1rarr4)-MurNAc-L-Ala-gamma-D-Glu-L-Lys-D-Ala + ammonium = Und-PP-beta-D-GlcNAc-(1rarr4)-MurNAc-L-Ala-gamma-D-iGln-L-Lys-D-Ala + H2O
   note: natural substrates
   ids: MetaCyc RXN-11345
- D-aspartate ligase (EC 6.3.1.12): Und-PP-beta-D-GlcNAc-(1rarr4)-MurNAc-L-Ala-gamma-D-iGln-L-Lys-D-Ala + D-aspartate + ATP = Und-PP-[beta-D-GlcNAc-(1rarr4)]-MurNAc-L-Ala-gamma-D-iGln-(6-N-beta-D-Asp)-L-Lys-D-Ala + ADP + phosphate + H+
   note: This reaction is different from the official EC reaction in that the substrates have a |FRAME: CPD-12296| rather than a |FRAME: D-GLT| residue at position 2 of the pentapeptide. This reflects the actual composition found in most organisms that possess this enzyme |CITS: [5638594]|.; natural substrates
   ids: MetaCyc RXN-11344
- undecaprenyldiphospho-muramoylpentapeptide beta-N-acetylglucosaminyltransferase (EC 2.4.1.227) [Escherichia coli K-12 murG; Bacillus subtilis subsp. subtilis str. 168 murG]: Und-PP-MurNAc-L-Ala-gamma-D-Glu-L-Lys-D-Ala + UDP-N-acetyl-alpha-D-glucosamine = H+ + Und-PP-beta-D-GlcNAc-(1rarr4)-MurNAc-L-Ala-gamma-D-Glu-L-Lys-D-Ala + UDP
   note: The enzyme also works when the lysine residue is replaced by meso- 2,6-diaminoheptanedioate (meso-2,6-diaminopimelate, A2pm) combined with adjacent residues through its L-centre, as it is in Gram- negative and some Gram-positive organisms.; natural substrates
   ids: MetaCyc RXN-11346
- phospho-N-acetylmuramoyl-pentapeptide-transferase (EC 2.7.8.13) [Escherichia coli K-12 mraY; Bacillus subtilis subsp. subtilis str. 168 mraY]: UDP-N-acetyl-alpha-D-muramoyl-L-alanyl-gamma-D-glutamyl-L-lysyl-D-alanine + di-trans,octa-cis-undecaprenyl phosphate = Und-PP-MurNAc-L-Ala-gamma-D-Glu-L-Lys-D-Ala + UMP
   note: natural substrates
   ids: MetaCyc RXN-11347
-  (EC 3.4.16): nascent peptidoglycan (E. faecium, tetrapeptide) + peptidoglycan internal segment (E. faecium, tetrapeptide) + H+ = peptidoglycan tetramer with an L,D cross-link (Enterococcus faecium) + D-alanine
   note: natural substrates, generic
   ids: MetaCyc RXN-11349
- peptidoglycan glycosyltransferase (EC 2.4.1.129): Und-PP-[beta-D-GlcNAc-(1rarr4)]-MurNAc-L-Ala-gamma-D-iGln-(6-N-beta-D-Asn)-L-Lys-D-Ala = H+ + nascent peptidoglycan dimer (E. faecium, tetrapeptide) + di-trans,octa-cis-undecaprenyl diphosphate
   note: natural substrates, generic
   ids: MetaCyc RXN-11348
- peptidoglycan glycosyltransferase (EC 2.4.1.129): nascent peptidoglycan (E. faecium, tetrapeptide) + Und-PP-[beta-D-GlcNAc-(1rarr4)]-MurNAc-L-Ala-gamma-D-iGln-(6-N-beta-D-Asn)-L-Lys-D-Ala = nascent peptidoglycan (E. faecium, tetrapeptide) + di-trans,octa-cis-undecaprenyl diphosphate
   note: natural substrates, generic
   ids: MetaCyc RXN-22556
Gene names in square brackets are Swiss-Prot proteins with that EC number.